Organisms with evidence: Escherichia coli str. K-12 substr. MG1655, Saccharopolyspora spinosa, Haloferax volcanii, Streptomyces antibioticus, Saccharopolyspora erythraea NRRL 2338, Escherichia coli, Streptomyces sp. KCTC 0041BP, Aneurinibacillus thermoaerophilus, Streptomyces venezuelae, Actinoalloteichus caeruleus, Streptomyces argillaceus, Streptomyces ravidus, Streptomyces fradiae, Streptomyces peucetius subsp. caesius, Sulfurisphaera tokodaii, Micromonospora megalomicea, Streptomyces venezuelae ATCC 10712, Amycolatopsis orientalis
Source: MetaCyc
The source copy stores no step order; order and directions below are inferred from shared metabolites.

Reaction steps:
1. dTTP + α-D-glucopyranose 1-phosphate + H+ => dTDP-α-D-glucose + diphosphate (EC 2.7.7.24)
   enzyme: dTDP-glucose pyrophosphorylase [Escherichia coli], encoded by rffH (b3789); located in cytosol
   enzyme: glucose-1-phosphate thymidylyltransferase [Saccharopolyspora spinosa], encoded by gtt (Q93EK1)
   enzyme: glucose-1-phosphate thymidylyltransferase [Haloferax volcanii], encoded by agl11 (HVO_2057)
   enzyme: glucose-1-phosphate thymidylyltransferase [Streptomyces antibioticus], encoded by oleS (Q9RR29)
   enzyme: glucose-1-phosphate thymidylyltransferase [Saccharopolyspora erythraea], encoded by rfbA (A4FPS2)
   enzyme: glucose-1-phosphate thymidylyltransferase [Escherichia coli], encoded by rmlA (Q6E7F3)
   enzyme: glucose-1-phosphate thymidylyltransferase [Streptomyces sp. KCTC 0041BP], encoded by gerD (Q331R2)
   enzyme: glucose-1-phosphate thymidylyltransferase [Aneurinibacillus thermoaerophilus], encoded by rmlA (Q6T1W3)
   enzyme: glucose-1-phosphate thymidylyltransferase [Streptomyces venezuelae], encoded by desIII (Q9ZGH2), jadQ
   enzyme: glucose-1-phosphate thymidylyltransferase [Actinoalloteichus caeruleus], encoded by novV (Q9L9E6)
   enzyme: dTDP-glucose pyrophosphorylase [Escherichia coli], encoded by rfbA (b2039); cofactors: Mg2+; inhibited by UDP-D-glucose (competitive), diphosphate, dTDP-β-L-rhamnose, dTDP-α-D-glucose; located in cytosol
   enzyme: glucose-1-phosphate thymidylyltransferase, gene not recorded
   enzyme: glucose-1-phosphate thymidylyltransferase [Streptomyces argillaceus], encoded by mtmD (Q194R4)
   enzyme: glucose-1-phosphate thymidylyltransferase [Streptomyces ravidus], encoded by ravd (D1H0J0)
   enzyme: glucose-1-phosphate thymidylyltransferase [Streptomyces fradiae], encoded by tylA1 (Q54143)
   enzyme: glucose-1-phosphate thymidylyltransferase [Streptomyces peucetius subsp. caesius], encoded by dnmL (C6K8M0)
   enzyme: glucose-1-phosphate thymidylyltransferase [Sulfolobus tokodaii], encoded by ST0452 (STK_04520); cofactors: Mg2+
   enzyme: glucose-1-phosphate thymidylyltransferase [Micromonospora megalomicea], encoded by megL
2. dTDP-α-D-glucose => H2O + dTDP-4-dehydro-6-deoxy-α-D-glucopyranose (EC 4.2.1.46)
   enzyme: dTDP-glucose 4,6-dehydratase [Streptomyces sp. KCTC 0041BP], encoded by gerE (Q331R3); cofactors: NAD+
   enzyme: dTDP-glucose 4,6-dehydratase [Escherichia coli], encoded by rmlB (Q6E7F4)
   enzyme: dTDP-glucose 4,6-dehydratase [Aneurinibacillus thermoaerophilus], encoded by rmlB (Q6T1W2)
   enzyme: dTDP-glucose 4,6-dehydratase [Streptomyces venezuelae], encoded by desIV (Q9ZGH3), jadT (Q939Q5)
   enzyme: dTDP-glucose 4,6-dehydratase [Actinoalloteichus caeruleus], encoded by novT (Q9L9E8)
   enzyme: dTDP-glucose 4,6-dehydratase, gene not recorded
   enzyme: dTDP-glucose 4,6-dehydratase [Streptomyces fradiae], encoded by tylA2 (Q54144)
   enzyme: dTDP-glucose 4,6-dehydratase [Escherichia coli], encoded by rfbB (b2041); cofactors: NAD+; inhibited by R'C(R)SH, dTDP-6-deoxy-α-D-glucose (competitive); located in cytosol
   enzyme: dTDP-glucose 4,6-dehydratase [Streptomyces argillaceus], encoded by mtmE (Q194R3)
   enzyme: dTDP-D-glucose 4,6-dehydratase [Streptomyces peucetius subsp. caesius], encoded by dnmM (Q9R5L1); cofactors: NAD+
   enzyme: dTDP-glucose 4,6-dehydratase [Streptomyces ravidus], encoded by ravE (D1H0J1); cofactors: NAD+
   enzyme: dTDP-glucose 4,6-dehydratase [Streptomyces antibioticus], encoded by oleE (Q9RR28)
   enzyme: dTDP-glucose-4,6-dehydratase [Haloferax volcanii], encoded by agl12 (HVO_2059)
   enzyme: dTDP-glucose 4,6-dehydratase [Saccharopolyspora erythraea], encoded by gdh (Q54116); cofactors: NAD+; inhibited by dTTP (competitive), dTDP (competitive)
   enzyme: dTDP-glucose 4,6-dehydratase [Escherichia coli], encoded by rffG (b3788); cofactors: NAD+; located in cytosol
   enzyme: dTDP-glucose 4,6-dehydratase [Saccharopolyspora spinosa], encoded by gdh (Q93EK0); activated by NAD+
   enzyme: dTDP-glucose 4,6-dehydratase [Micromonospora megalomicea], encoded by megM
3. dTDP-4-dehydro-6-deoxy-α-D-glucopyranose => dTDP-2,6-dideoxy-D-glycero-hex-2-enos-4-ulose + H2O + H+
   enzyme: dTDP-4-dehydro-6-deoxy-D-glucose 2,3-dehydratase [Streptomyces argillaceus], encoded by mtmV (Q194Q2)
   enzyme: dTDP-4-dehydro-6-deoxy-D-glucose 2,3-dehydratase [Saccharopolyspora spinosa], encoded by spnO (A8926_6443)
   enzyme: dTDP-4-dehydro-6-deoxy-D-glucose 2,3-dehydratase [Saccharopolyspora erythraea], encoded by eryBVI (A4F7N4)
   enzyme: dTDP-4-dehydro-6-deoxy-D-glucose 2,3-dehydratase [Amycolatopsis orientalis], encoded by evaA (O52793)
   enzyme: dTDP-4-dehydro-6-deoxy-D-glucose 2,3-dehydratase [Streptomyces antibioticus], encoded by oleV (Q9RR31)
   enzyme: dTDP-4-dehydro-6-deoxy-D-glucose 2,3-dehydratase [Micromonospora megalomicea], encoded by megBVI (Q9F841)
   enzyme: dTDP-4-dehydro-6-deoxy-D-glucose 2,3-dehydratase [Streptomyces venezuelae], encoded by jadO (Q9AL96)
4. dTDP-2,6-dideoxy-D-glycero-hex-2-enos-4-ulose + H+ => dTDP-3,4-didehydro-2,6-dideoxy-α-D-glucose (spontaneous)
5. dTDP-3,4-didehydro-2,6-dideoxy-α-D-glucose + NADPH + H+ => dTDP-4-dehydro-2,6-dideoxy-α-D-threo-hexopyranose + NADP+ (EC 1.1.1.384)
   enzyme: dTDP-3,4-didehydro-2,6-dideoxy-α-D-glucose reductase [Streptomyces venezuelae], encoded by jadP (Q939Q8)
   enzyme: dTDP-3,4-diketo-2,6-dideoxy-D-glucose 3-ketoreductase [Saccharopolyspora spinosa], encoded by spnN (Q9ALN5)
   enzyme: dTDP-2,6-dideoxy-D-glycero-hex-2-enos-4-ulose 3-ketoreductase [Streptomyces antibioticus], encoded by oleW (Q9RR32)
6. S-adenosyl-L-methionine + dTDP-4-dehydro-2,6-dideoxy-α-D-threo-hexopyranose => S-adenosyl-L-homocysteine + dTDP-4-dehydro-3-C-methyl-2,6-dideoxy-α-D-glucose + H+ (EC 2.1.1.-)
   enzyme: dTDP-4-oxo-2,6-dideoxy-D-glucose 3-C-methyltransferase [Streptomyces argillaceus], encoded by mtmC (Q194Q4)
7. dTDP-4-dehydro-3-C-methyl-2,6-dideoxy-α-D-glucose + NADPH + H+ => dTDP-D-mycarose + NADP+ (EC 1.1.1.-)
   enzyme: dTDP-(2R,4S,6S)-4,6-dihydroxy-2,4-dimethyloxan-3-one 4-ketoreductase [Streptomyces argillaceus], encoded by mtmTIII (Q194Q5)
8. dTDP-4-dehydro-2,6-dideoxy-α-D-threo-hexopyranose + NADPH + H+ => dTDP-α-D-olivose + NADP+ (EC 1.1.1.-)
   enzyme: dTDP-4-oxo-2,6-dideoxy-D-glucose 4-ketoreductase (dTDP-D-olivose producing) [Streptomyces argillaceus], encoded by mtmC (Q194Q4)
   follows step 5
9. dTDP-4-dehydro-2,6-dideoxy-α-D-threo-hexopyranose + NADPH + H+ => dTDP-β-D-oliose + NADP+ (EC 1.1.1.-)
   enzyme: dTDP-4-oxo-2,6-dideoxy-D-glucose 4-ketoreductase (dTDP-D-oliose producing) [Streptomyces argillaceus], encoded by mtmU (Q194Q3)
   follows step 5

Genes (44): rffH, gtt, agl11, oleS, rfbA, rmlA, gerD, desIII, novV, mtmD, ravd, tylA1, dnmL, ST0452, megL, jadQ, gerE, rmlB, desIV, novT, tylA2, rfbB, jadT, mtmE, dnmM, ravE, oleE, agl12, gdh, rffG, megM, mtmV, spnO, eryBVI, evaA, oleV, megBVI, jadO, jadP, spnN, oleW, mtmC, mtmTIII, mtmU

Pathway name: dTDP-α-D-olivose, dTDP-α-D-oliose and dTDP-α-D-mycarose biosynthesis

Identifier: PWY-6973
Synonyms: dTDP-α-D-olivose, dTDP-α-D-oliose and dTDP-α-D-mycarose biosynthesis
Pathway class: dTDP-sugar Biosynthesis
Part of: superpathway of dTDP-glucose-derived antibiotic building blocks biosynthesis
Expected taxonomic range: Bacteria
Key reactions: dTDP-4-oxo-2,6-dideoxy-D-glucose 4-ketoreductase (dTDP-D-oliose producing); dTDP-(2R,4S,6S)-4,6-dihydroxy-2,4-dimethyloxan-3-one 4-ketoreductase; dTDP-4-oxo-2,6-dideoxy-D-glucose 4-ketoreductase (dTDP-D-olivose producing)
